Biotin metabolism (pathway)

ModelSEED model template for fungi. Each reaction is followed by the functional roles that bring it into a model.

PPi + Biotinyl-5-AMP => ATP + H+ + BIOT (rxn00792; conditional)
  requires: Biotin-protein ligase (EC 6.3.4.15) OR biotin---[acetyl-CoA-carboxylase] ligase (EC 6.3.4.15)
H2O + Biocytin <=> L-Lysine + BIOT (rxn00795; conditional)
ATP + CoA + Pimelate => PPi + AMP + Pimeloyl-CoA (rxn02296; conditional)
  requires: Pimeloyl-CoA synthase (EC 6.2.1.14)
L-Alanine + H+ + Pimeloyl-CoA => CoA + CO2 + 8-Amino-7-oxononanoate (rxn02297; conditional)
  requires: 8-amino-7-oxononanoate synthase (EC 2.3.1.47)
S-Adenosyl-L-methionine + 8-Amino-7-oxononanoate <=> 7-8-Diaminononanoate + S-Adenosyl-4-methylthio-2-oxobutanoate (rxn02312; conditional)
  requires: Adenosylmethionine-8-amino-7-oxononanoate aminotransferase (EC 2.6.1.62)
ATP + CO2 + 7-8-Diaminononanoate => ADP + Phosphate + 3 H+ + Dethiobiotin (rxn02277; conditional)
  requires: Dethiobiotin synthetase (EC 6.3.3.3)
CoA + Biotinyl-5-AMP <=> AMP + H+ + Biotinyl-CoA (rxn02669; conditional)
Biotinyl-5-AMP + Apo-[carboxylase] <=> AMP + 2 H+ + Holo-[carboxylase] (rxn06864; conditional)
  requires: biotin---[acetyl-CoA-carboxylase] ligase (EC 6.3.4.15)
NADPH + H+ + d-biotin d-sulfoxide => H2O + NADP + BIOT (rxn08179; conditional)
  requires: Biotin sulfoxide reductase (EC 1.-.-.-)